Organism: Bacillus clausii KSM-K16
Source: RegPrecise 3
Regulator type: Transcription factor
Regulation mode: repressor
Size: 5 genes in 1 operons
Method: comparative genomics reconstruction; positions are relative to the first gene's start codon

Regulated operons:
Operon ganO-ganP-ganQ-ganB-ganA
  Site: TTAAGTAAAATATTTTACTAAA at -108 (score 7.2)
  ganO (ABC3520): Arabinogalactan oligomer ABC transporter, binding protein
  ganP (ABC3519): Arabinogalactan oligomer ABC transporter, membrane protein
  ganQ (ABC3518): Arabinogalactan oligomer ABC transporter, membrane protein
  ganB (ABC3517): Arabinogalactan endo-1,4-beta-galactosidase precursor (EC 3.2.1.89)
  ganA (ABC3516): Arabinogalactan type I oligomer exo-hydrolase (beta-galactosidase, lactase)

Regulon: GanR regulon
Biological process: Galactan utilization
Effector: Beta-galactosides
Regulator family: LacI
Regulator locus tag: ABC3521
Regulog: GanR - Bacillales
